One subsystem of OptFlux repository model iCyn731, a genome-scale metabolic model of an organism that the file does not name: 1 reaction and 1 gene.
The model file names no subsystems; reactions are grouped by the subsystem or pathway that their identifiers have in BiGG, VMH, KEGG or MetaCyc, so a group may be only a fragment of its pathway.

- L-Aspartate + Fumarate => H+ + Succinate + Iminoaspartate in the cytosol. L-aspartate oxidase (EC 1.4.3.16), encoded by Cyan7425_2375.

Subsystem: NAD de novo biosynthesis IV (anaerobic)